MNXR103521: N1-acetylspermine oxidase

Reaction: spermidine (MNXM124) + H2O2 (MNXM732620) + 3-acetamidopropanal (MNXM771) = N(1)-acetylspermine (MNXM600) + O2 (MNXM735438) + H2O (WATER)
Mass and charge balanced.
EC numbers: 1.5.3.13 (N(1)-acetylpolyamine oxidase); 1.5.3.17 (non-specific polyamine oxidase)

The same reaction in each source database:
- BiGG RE1539C (N1-acetylspermine oxidase): Hydrogen peroxide + Spermidine + 3-acetamidopropanal = H2O H2O + O2 O2 + N1 Acetylspermine C12H31N4O
- BiGG RE1539X (RE1539): Hydrogen peroxide + 3-acetamidopropanal + Spermidine = H2O H2O + O2 O2 + N1 Acetylspermine C12H31N4O
- KEGG R03899 (N1-acetylspermine:oxygen oxidoreductase (3-acetamidopropanal-forming)): N1-Acetylspermine + Oxygen + H2O <=> Spermidine + 3-Acetamidopropanal + Hydrogen peroxide
- MetaCyc RXN-12090: N1-acetylspermine + dioxygen + H2O => spermidine + 3-acetamidopropanal + hydrogen peroxide
- MetaCyc RXN-9940: N1-acetylspermine + dioxygen + H2O => spermidine + 3-acetamidopropanal + hydrogen peroxide
- Rhea 25800: N(1)-acetylspermine + O2 + H2O = 3-acetamidopropanal + spermidine + H2O2
- SABIO-RK 13417: H2O + O2 + N1-Acetylspermine = H2O2 + Spermidine + 3-Acetamidopropanal
- ModelSEED rxn39432 (N1-acetylspermine:oxygen oxidoreductase (3-acetamidopropanal-forming)): H2O + O2 + N1-Acetylspermine = H2O2 + Spermidine + 3-Acetamidopropanal
- VMH RE1539C: Water + O2 + N(1)-acetylsperminium(3+) => Hydrogen peroxide + Spermidine + acetamidopropanal
- VMH RE1539X: O2 + Water + N(1)-acetylsperminium(3+) => Hydrogen peroxide + Spermidine + acetamidopropanal
